Reaction: H2O + Succinyl-Ala-Ala-Pro-Glu-p-nitroanilide <-> 4-Nitroaniline + Succinyl-Ala-Ala-Pro-Glu (SABIO-RK)
MetaNetX Reaction: MNXR129660

Enterococcus faecalis: glutamyl endopeptidase (EC 3.4.21.19).
  - H2O + Succinyl-Ala-Ala-Pro-Glu-p-nitroanilide => 4-Nitroaniline + Succinyl-Ala-Ala-Pro-Glu; pH 7, 37 °C; concentration(Succinyl-Ala-Ala-Pro-Glu-p-nitroanilide) 1.95e-05 to 0.0025 M, Km(Succinyl-Ala-Ala-Pro-Glu-p-nitroanilide) 0.001027 ± 0.0001529 M, concentration(unknown compound) 2e-07 M
Also curated for: Enterococcus faecalis EC 3.4.21.19 glutamyl endopeptidase (PMID 15601711).